Organism: Drosophila melanogaster

Components:
- Blos1 (Biogenesis of lysosome-related organelles complex 1 subunit 1, UniProt A1Z9S1)
- Blos3 (Biogenesis of lysosome-related organelles complex 1 subunit 3, UniProt A8JNV4)
- Muted (Biogenesis of lysosome-related organelles complex 1 subunit 5, UniProt Q0KI28)
- Snapin (SNAPIN protein homolog, UniProt Q9VQF9)
- Blos4 (Biogenesis of lysosome-related organelles complex 1 subunit 4, UniProt Q9VTC2)
- Blos2 (Biogenesis of lysosome-related organelles complex 1 subunit 2, UniProt Q9VTE0)
- Pldn (Biogenesis of lysosome-related organelles complex 1 subunit 6, UniProt Q9VTM0)
- Dysb (Dysbindin protein homolog, UniProt Q9VVT5)

Evidence: biological system reconstruction evidence based on inference from background scientific knowledge used in manual assertion (ECO:0005547)
References: PMID 20015953, PMID 17156100, PMID 19083121, PMID 20102546

Complex: BLOC-1 complex
Complex Portal accession: CPX-2753
Also called: Biogenesis of lysosome-related organelles complex-1; BLOC1 complex

Required for the biogenesis of specialized organelles of the endosomal-lysosomal system. Involved in pigment granule biogenesis.

Gene Ontology: BLOC-1 complex (GO:0031083); eye pigment granule organization (GO:0008057)